# S1a-S2a:*-C1a:C1b-C1b
KEGG reaction class RC00035 (atom-type changes at the reaction centre, the different atoms and the matched atoms)

[Substrate-product pairs]
  L-Methionine / L-Homocysteine
  Coenzyme M / 2-(Methylthio)ethanesulfonate
  [Protein]-L-cysteine / Protein S-methyl-L-cysteine

[Reactions]
  S-Methyl-L-methionine + L-Homocysteine <=> 2 L-Methionine (R11063)
  Methanethiol + Coenzyme M <=> 2-(Methylthio)ethanesulfonate + Hydrogen sulfide (R09997)
  Coenzyme M + Methyl-Co(III) corrinoid protein <=> 2-(Methylthio)ethanesulfonate + Co(I) corrinoid protein (R10000)
  5-Methyl-H4SPT + Coenzyme M + 2 Sodium cation(side 1) <=> Tetrahydrosarcinapterin + 2-(Methylthio)ethanesulfonate + 2 Sodium cation(side 2) (R12291)
  5-Methyltetrahydropteroyltri-L-glutamate + L-Homocysteine <=> Tetrahydropteroyltri-L-glutamate + L-Methionine (R04405)
  S-Adenosyl-L-methionine + L-Homocysteine <=> S-Adenosyl-L-homocysteine + L-Methionine (R00650)
  DNA containing 6-O-methylguanine + [Protein]-L-cysteine <=> Protein S-methyl-L-cysteine + DNA containing guanine (R04314)
  Betaine + L-Homocysteine <=> N,N-Dimethylglycine + L-Methionine (R02821)
  5-Methyl-5,6,7,8-tetrahydromethanopterin + Coenzyme M + 2 Sodium cation(side 1) <=> 5,6,7,8-Tetrahydromethanopterin + 2-(Methylthio)ethanesulfonate + 2 Sodium cation(side 2) (R04347)
  Dimethylsulfonioacetate + L-Homocysteine <=> S-Methylthioglycolate + L-Methionine + H+ (R04153)
  Trimethylamine + Coenzyme M <=> 2-(Methylthio)ethanesulfonate + Dimethylamine (R09124)
  Dimethylamine + Coenzyme M <=> 2-(Methylthio)ethanesulfonate + Methylamine (R09999)
  Methanol + Coenzyme M <=> 2-(Methylthio)ethanesulfonate + H2O (R09098)
  Methylamine + Coenzyme M <=> Ammonia + 2-(Methylthio)ethanesulfonate (R09998)
  5-Methyltetrahydrofolate + L-Homocysteine <=> Tetrahydrofolate + L-Methionine (R00946)

[Pathways]
  Cysteine and methionine metabolism (rn00270)
  One carbon pool by folate (rn00670)
  Metabolic pathways (rn01100)
  Biosynthesis of secondary metabolites (rn01110)
  Biosynthesis of amino acids (rn01230)

[Orthologs]
  betaine-homocysteine S-methyltransferase [EC:2.1.1.5] (K00544)
  homocysteine S-methyltransferase [EC:2.1.1.10] (K00547)
  5-methyltetrahydrofolate--homocysteine methyltransferase [EC:2.1.1.13] (K00548)
  5-methyltetrahydropteroyltriglutamate--homocysteine methyltransferase [EC:2.1.1.14] (K00549)
  tetrahydromethanopterin S-methyltransferase subunit A [EC:7.2.1.4] (K00577)
  tetrahydromethanopterin S-methyltransferase subunit B [EC:7.2.1.4] (K00578)
  tetrahydromethanopterin S-methyltransferase subunit C [EC:7.2.1.4] (K00579)
  tetrahydromethanopterin S-methyltransferase subunit D [EC:7.2.1.4] (K00580)
  tetrahydromethanopterin S-methyltransferase subunit E [EC:7.2.1.4] (K00581)
  tetrahydromethanopterin S-methyltransferase subunit F [EC:7.2.1.4] (K00582)
  tetrahydromethanopterin S-methyltransferase subunit G [EC:7.2.1.4] (K00583)
  tetrahydromethanopterin S-methyltransferase subunit H [EC:7.2.1.4] (K00584)
  methanol---5-hydroxybenzimidazolylcobamide Co-methyltransferase [EC:2.1.1.90] (K04480)
  [methyl-Co(III) methanol/glycine betaine-specific corrinoid protein]:coenzyme M methyltransferase [EC:2.1.1.246 2.1.1.377] (K14080)
  methanol corrinoid protein (K14081)
  [methyl-Co(III) methylamine-specific corrinoid protein]:coenzyme M methyltransferase [EC:2.1.1.247] (K14082)
  trimethylamine---corrinoid protein Co-methyltransferase [EC:2.1.1.250] (K14083)
  trimethylamine corrinoid protein (K14084)
  methylamine---corrinoid protein Co-methyltransferase [EC:2.1.1.248] (K16176)
  monomethylamine corrinoid protein (K16177)
  dimethylamine---corrinoid protein Co-methyltransferase [EC:2.1.1.249] (K16178)
  dimethylamine corrinoid protein (K16179)
  methylthiol:coenzyme M methyltransferase [EC:2.1.1.251] (K16954)
  methylated-thiol--corrinoid protein (K16955)
  methionine synthase / methylenetetrahydrofolate reductase (NADH) [EC:2.1.1.13 1.5.1.54] (K24042)
